A KEGG ortholog group

[Functional classification]
  KEGG Orthology (KO) > Brite Hierarchies > Protein families: metabolism > Peptidases and inhibitors
  Enzymes > 3. Hydrolases > 3.4  Acting on peptide bonds (peptidases) > 3.4.23  Aspartic endopeptidases > 3.4.23.49  this ortholog
  Peptidases and inhibitors > Aspartic peptidases > Family A26: omptin family

The ortholog described above: omptin
KEGG ortholog K01355
Symbol: ompT
EC: 3.4.23.49

[Genes in model organisms]
  Escherichia coli K-12 MG1655: ompT

[References]
  Grodberg J et al. Complete nucleotide sequence and deduced amino acid sequence of the ompT gene of Escherichia coli K-12. Nucleic Acids Res 16:1209 (1988) PMID:3278297
